Organism: Sorangium cellulosum (strain So ce56) (Polyangium cellulosum (strain So ce56))

Sub-pathway: sulfite from sulfate
Step 1 of 3: Probable bifunctional SAT/APS kinase 1, gene sat1/cysC1 (sce0740), UniProt A9ENT2, EC 2.7.1.25, 2.7.7.4
  sulfate + ATP + H(+) = adenosine 5'-phosphosulfate + diphosphate [RHEA:18133]
  adenosine 5'-phosphosulfate + ATP = 3'-phosphoadenylyl sulfate + ADP + H(+) [RHEA:24152]
Step 1 of 3: Probable bifunctional SAT/APS kinase 2, gene sat2/cysC2 (sce5751), UniProt A9G7W0, EC 2.7.1.25, 2.7.7.4
  sulfate + ATP + H(+) = adenosine 5'-phosphosulfate + diphosphate [RHEA:18133]
  adenosine 5'-phosphosulfate + ATP = 3'-phosphoadenylyl sulfate + ADP + H(+) [RHEA:24152]
Step 2 of 3: Probable bifunctional SAT/APS kinase 1, gene sat1/cysC1 (sce0740), UniProt A9ENT2, EC 2.7.1.25, 2.7.7.4
  sulfate + ATP + H(+) = adenosine 5'-phosphosulfate + diphosphate [RHEA:18133]
  adenosine 5'-phosphosulfate + ATP = 3'-phosphoadenylyl sulfate + ADP + H(+) [RHEA:24152]
Step 2 of 3: Probable bifunctional SAT/APS kinase 2, gene sat2/cysC2 (sce5751), UniProt A9G7W0, EC 2.7.1.25, 2.7.7.4
  sulfate + ATP + H(+) = adenosine 5'-phosphosulfate + diphosphate [RHEA:18133]
  adenosine 5'-phosphosulfate + ATP = 3'-phosphoadenylyl sulfate + ADP + H(+) [RHEA:24152]

Pathway: hydrogen sulfide biosynthesis (sulfur metabolism) in Sorangium cellulosum (strain So ce56) (Polyangium cellulosum (strain So ce56)).
